# thymine,2-oxoglutarate:oxygen oxidoreductase (7-hydroxylating)
KEGG reaction R01412

Equation:
Thymine + 2-Oxoglutarate + Oxygen <=> 5-Hydroxymethyluracil + Succinate + CO2

Compounds:
Oxygen (C00007, O2)
CO2 (C00011, CO2)
2-Oxoglutarate (C00026, C5H6O5)
Succinate (C00042, C4H6O4)
Thymine (C00178, C5H6N2O2)
5-Hydroxymethyluracil (C03088, C5H6N2O3)

Substrate-product pairs:
Thymine / 5-Hydroxymethyluracil (RC00269)

Enzymes:
thymine dioxygenase (EC 1.14.11.6)

Cross-references:
RHEA: 10319
